Bupivacaine hydrochloride (USP)
KEGG drug D01450
Also called: Bupivacaine hydrochloride hydrate (JP18); Marcaine (TN)

Properties:
Formula: C18H28N2O. HCl. H2O
Exact mass: 342.2074
Mol weight: 342.90

Efficacy:
Anesthetic (local)

Targets:
SCN1A
SCN2A
SCN3A
SCN4A
SCN5A
SCN8A
SCN9A
SCN10A
SCN11A

Pathways of the targets:
Dopaminergic synapse (hsa04728)

Metabolism:
Enzyme: CYP3A4

Class:
Neuropsychiatric agent
DG02030  Anesthetics
DG01675  Local anesthetic
DG01673  Amide type local anesthetic
Metabolizing enzyme substrate
DG01633  CYP3A/CYP3A4 substrate
DG02913  CYP3A4 substrate

Products:
BUPIVACAINE (Hospira), BUPIVACAINE HCI (HF Acquisition Co LLC), BUPIVACAINE HCL (Xellia Pharmaceuticals USA LLC), BUPIVACAINE HYDROCHLORIDE (A-S Medication Solutions), BUPIVACAINE HYDROCHLORIDE (Asclemed USA), BUPIVACAINE HYDROCHLORIDE (Asclemed USA), BUPIVACAINE HYDROCHLORIDE (Asclemed USA), BUPIVACAINE HYDROCHLORIDE (Asclemed USA), BUPIVACAINE HYDROCHLORIDE (Brookfield Pharmaceuticals), BUPIVACAINE HYDROCHLORIDE (Camber Pharmaceuticals), BUPIVACAINE HYDROCHLORIDE (Cardinal Health 107), BUPIVACAINE HYDROCHLORIDE (Eugia US LLC), BUPIVACAINE HYDROCHLORIDE (HF Acquisition Co LLC), BUPIVACAINE HYDROCHLORIDE (Henry Schein), BUPIVACAINE HYDROCHLORIDE (Henry Schein), BUPIVACAINE HYDROCHLORIDE (Hikma Pharmaceuticals USA), BUPIVACAINE HYDROCHLORIDE (Hikma Pharmaceuticals USA), BUPIVACAINE HYDROCHLORIDE (Huons), BUPIVACAINE HYDROCHLORIDE (Medical Purchasing Solutions), BUPIVACAINE HYDROCHLORIDE (Medical Purchasing Solutions), BUPIVACAINE HYDROCHLORIDE (Medical Purchasing Solutions), BUPIVACAINE HYDROCHLORIDE (Meitheal Pharmaceuticals), BUPIVACAINE HYDROCHLORIDE (Meitheal Pharmaceuticals), BUPIVACAINE HYDROCHLORIDE (NorthStar RxLLC), BUPIVACAINE HYDROCHLORIDE (Northstar Rx LLC), BUPIVACAINE HYDROCHLORIDE (Somerset Therapeutics), BUPIVACAINE HYDROCHLORIDE (Sportpharm), BUPIVACAINE HYDROCHLORIDE (Steriscience Specialties Private Limited), BUPIVACAINE HYDROCHLORIDE (Steriscience Specialties Private Limited), BUPIVACAINE HYDROCHLORIDE (Xellia Pharmaceuticals USA LLC), BUPIVACAINE HYDROCHLORIDE INJECTION, SOLUTION (HF Acquisition Co LLC), BUPIVACAINE HYDROCHLORIDE WITH DEXTROSE (B. Braun Medical), BUPIVICAINE HYDROCHLORIDE (HF Acquisition Co LLC), SENSORCAINE (Fresenius Kabi USA), SENSORCAINE (Fresenius Kabi USA), SENSORCAINE MPF (Henry Schein)

Classification:
Anatomical Therapeutic Chemical (ATC) classification > N NERVOUS SYSTEM > N01 ANESTHETICS > N01B ANESTHETICS, LOCAL > N01BB Amides > N01BB01 Bupivacaine
USP drug classification > Anesthetics > Local Anesthetics > Bupivacaine
Therapeutic category of drugs in Japan > 1  Agents affecting nervous system and sensory organs > 12  Agents affecting peripheral nervous system > 121  Local anesthetics > 1214  Xylidines
Drug groups > Neuropsychiatric agent > DG02030  Anesthetics > DG01675  Local anesthetic > DG01673  Amide type local anesthetic > DG00801  Bupivacaine
Drug groups > Metabolizing enzyme substrate > DG01633  CYP3A/CYP3A4 substrate > DG02913  CYP3A4 substrate > DG00801  Bupivacaine
Target-based classification of drugs > Ion channels > Voltage-gated ion channels > Sodium channels > SCN1A
Target-based classification of drugs > Ion channels > Voltage-gated ion channels > Sodium channels > SCN2A
Target-based classification of drugs > Ion channels > Voltage-gated ion channels > Sodium channels > SCN3A
Target-based classification of drugs > Ion channels > Voltage-gated ion channels > Sodium channels > SCN4A
Target-based classification of drugs > Ion channels > Voltage-gated ion channels > Sodium channels > SCN5A
Target-based classification of drugs > Ion channels > Voltage-gated ion channels > Sodium channels > SCN8A
Target-based classification of drugs > Ion channels > Voltage-gated ion channels > Sodium channels > SCN9A
Target-based classification of drugs > Ion channels > Voltage-gated ion channels > Sodium channels > SCN10A
Target-based classification of drugs > Ion channels > Voltage-gated ion channels > Sodium channels > SCN11A
Drugs listed in the Japanese Pharmacopoeia > Chemicals
New drug approvals in Japan [br08318.html] > Drugs with new active ingredients
Drug metabolizing enzymes and transporters [br08309.html] > Drug metabolizing enzymes

Comment:
Therapeutic category: 1214
ATC code: N01BB01
Chemical structure group: DG00801
Product (DG00801): D07552<US> D01450<JP/US>
Product (mixture): D11569<US>

Cross-references:
CAS: 14252-80-3
PubChem: 7848513
LigandBox: D01450
